Data on one enzyme class from the literature (BRENDA) (part 1 of 2)
Natural substrates and products in Homo sapiens: acetyl-CoA + cortactin -> CoA + N-acetyl-cortactin (ATAT1 acetylates, binds and colocalizes with cortactin at the adherent surface of MDA-MB-231 cells) [Castro-Castro 2012]; acetyl-CoA + [alpha-tubulin]-L-lysine -> CoA + [alpha-tubulin]-N6-acetyl-L-lysine (acetylation of alpha-tubulin mostly occurs on lysine residue 40, which is localized in the microtubule lumen) [Castro-Castro 2012]; acetyl-CoA + [alpha-tubulin]-L-lysine -> CoA + [alpha-tubulin]-N6-acetyl-L-lysine [Leroux 2010]; alphaTAT/MEC-17 is a lysine acetyltransferase for tubulin and not histones [Leroux 2010]; acetyl-CoA + [alpha-tubulin]-L-lysine40 -> CoA + [alpha-tubulin]-N6-acetyl-L-lysine40 [Fiorentino 2018]
Substrates and products in Homo sapiens: acetyl-CoA + cortactin -> CoA + N-acetyl-cortactin [Castro-Castro 2012]; acetyl-CoA + [alpha-tubulin]-L-lysine -> CoA + [alpha-tubulin]-N6-acetyl-L-lysine [Castro-Castro 2012]; acetyl-CoA + alpha-tubulin L-lysine -> CoA + alpha-tubulin N6-acetyl-L-lysine (product: alpha-tubulin residue Ser38 is crucial for substrate recognition,whereas Asp39, Ile42, the glycine stretch (amino acid residues 4345) and Asp46 are also involved) [Yuzawa 2015]; acetyl-CoA + alpha-tubulin L-lysine -> CoA + alpha-tubulin N6-acetyl-L-lysine [Davenport 2014]; the enzyme shows tubulin-specific acetylation activity [Fiorentino 2018]
Cofactors in Homo sapiens: acetyl-CoA [Castro-Castro 2012, Leroux 2010]
Inhibitors (-) in Homo sapiens: analysis of KATi, bisubstrate analogues, natural compounds and synthetic derivatives, mechanism of action, structure-activity relationships, and pharmacokinetic/pharmacodynamic properties, overview [Fiorentino 2018]
KM in Homo sapiens: 0.0035 mM for alpha-tubulin L-lysine (mutant L164A, pH 6.9, 22°C) [Davenport 2014]; 0.0136 mM for alpha-tubulin L-lysine (truncation variant 1-236, pH 6.9, 22°C) [Davenport 2014]; 0.0146 mM for alpha-tubulin L-lysine (mutant Q131A, pH 6.9, 22°C) [Davenport 2014]; 0.0152 mM for alpha-tubulin L-lysine (mutant F186A, pH 6.9, 22°C) [Davenport 2014]; 0.0188 mM for alpha-tubulin L-lysine (mutant P178A, pH 6.9, 22°C) [Davenport 2014]; 0.0234 mM for alpha-tubulin L-lysine (mutant N73A, pH 6.9, 22°C) [Davenport 2014]; 0.0312 mM for alpha-tubulin L-lysine (mutant K103A, pH 6.9, 22°C) [Davenport 2014]; 0.0368 mM for alpha-tubulin L-lysine (mutant L173A, pH 6.9, 22°C) [Davenport 2014]; 0.0369 mM for alpha-tubulin L-lysine (mutant P159A, pH 6.9, 22°C) [Davenport 2014]; 0.0433 mM for alpha-tubulin L-lysine (mutant K169A, pH 6.9, 22°C) [Davenport 2014]; 0.0454 mM for alpha-tubulin L-lysine (truncation variant 1-193, pH 6.9, 22°C) [Davenport 2014]; 0.0471 mM for alpha-tubulin L-lysine (mutant V184A, pH 6.9, 22°C) [Davenport 2014]; 0.0484 mM for alpha-tubulin L-lysine (mutant K162A, pH 6.9, 22°C) [Davenport 2014]; 0.0509 mM for alpha-tubulin L-lysine (mutant S160A, pH 6.9, 22°C) [Davenport 2014]; 0.052 mM for alpha-tubulin L-lysine (mutant R132A, pH 6.9, 22°C) [Davenport 2014]; 0.0582 mM for alpha-tubulin L-lysine (mutant N182A, pH 6.9, 22°C) [Davenport 2014]; 0.0795 mM for alpha-tubulin L-lysine (mutant R158A, pH 6.9, 22°C) [Davenport 2014]; 0.0843 mM for alpha-tubulin L-lysine (mutant S66A, pH 6.9, 22°C) [Davenport 2014]; 0.0984 mM for alpha-tubulin L-lysine (mutant R69A, pH 6.9, 22°C) [Davenport 2014]; 0.1073 mM for alpha-tubulin L-lysine (mutant F190A, pH 6.9, 22°C) [Davenport 2014]
kcat in Homo sapiens: 0.6 s-1 for alpha-tubulin L-lysine (mutant L164A, pH 6.9, 22°C) [Davenport 2014]; 0.8 s-1 for alpha-tubulin L-lysine (mutant F186A, pH 6.9, 22°C) [Davenport 2014]; 1 s-1 for alpha-tubulin L-lysine (mutant P159A, pH 6.9, 22°C) [Davenport 2014]; 2 s-1 for alpha-tubulin L-lysine (mutant L173A, pH 6.9, 22°C) [Davenport 2014]; 2.4 s-1 for alpha-tubulin L-lysine (mutant P178A, pH 6.9, 22°C) [Davenport 2014]; 2.8 s-1 for alpha-tubulin L-lysine (mutant K103A, pH 6.9, 22°C) [Davenport 2014]; 2.8 s-1 for alpha-tubulin L-lysine (mutant Q131A, pH 6.9, 22°C) [Davenport 2014]; 2.8 s-1 for alpha-tubulin L-lysine (mutant R69A, pH 6.9, 22°C) [Davenport 2014]; 3.2 s-1 for alpha-tubulin L-lysine (truncation variant 1-193, pH 6.9, 22°C) [Davenport 2014]; 3.3 s-1 for alpha-tubulin L-lysine (mutant R132A, pH 6.9, 22°C) [Davenport 2014]; 3.5 s-1 for alpha-tubulin L-lysine (mutant K169A, pH 6.9, 22°C) [Davenport 2014]; 3.7 s-1 for alpha-tubulin L-lysine (mutant S160A, pH 6.9, 22°C) [Davenport 2014]; 3.8 s-1 for alpha-tubulin L-lysine (truncation variant 1-236, pH 6.9, 22°C) [Davenport 2014]; 4.1 s-1 for alpha-tubulin L-lysine (mutant N182A, pH 6.9, 22°C) [Davenport 2014]; 4.8 s-1 for alpha-tubulin L-lysine (mutant R158A, pH 6.9, 22°C) [Davenport 2014]; 4.9 s-1 for alpha-tubulin L-lysine (mutant N73A, pH 6.9, 22°C) [Davenport 2014]; 5.8 s-1 for alpha-tubulin L-lysine (mutant V184A, pH 6.9, 22°C) [Davenport 2014]; 6 s-1 for alpha-tubulin L-lysine (mutant F190A, pH 6.9, 22°C) [Davenport 2014]; 6.5 s-1 for alpha-tubulin L-lysine (mutant K162A, pH 6.9, 22°C) [Davenport 2014]; 9.2 s-1 for alpha-tubulin L-lysine (mutant S66A, pH 6.9, 22°C) [Davenport 2014]
kcat/KM in Homo sapiens: 260 mM-1 s-1 for alpha-tubulin L-lysine (mutant P159A, pH 6.9, 22°C) [Davenport 2014]; 280 mM-1 s-1 for alpha-tubulin L-lysine (mutant R69A, pH 6.9, 22°C) [Davenport 2014]; 510 mM-1 s-1 for alpha-tubulin L-lysine (mutant F186A, pH 6.9, 22°C) [Davenport 2014]; 540 mM-1 s-1 for alpha-tubulin L-lysine (mutant L173A, pH 6.9, 22°C) [Davenport 2014]; 560 mM-1 s-1 for alpha-tubulin L-lysine (mutant F190A, pH 6.9, 22°C) [Davenport 2014]; 610 mM-1 s-1 for alpha-tubulin L-lysine (mutant R158A, pH 6.9, 22°C) [Davenport 2014]; 630 mM-1 s-1 for alpha-tubulin L-lysine (mutant R132A, pH 6.9, 22°C) [Davenport 2014]; 710 mM-1 s-1 for alpha-tubulin L-lysine (mutant N182A, pH 6.9, 22°C) [Davenport 2014]; 710 mM-1 s-1 for alpha-tubulin L-lysine (truncation variant 1-193, pH 6.9, 22°C) [Davenport 2014]; 720 mM-1 s-1 for alpha-tubulin L-lysine (mutant S160A, pH 6.9, 22°C) [Davenport 2014]; 800 mM-1 s-1 for alpha-tubulin L-lysine (mutant K169A, pH 6.9, 22°C) [Davenport 2014]; 890 mM-1 s-1 for alpha-tubulin L-lysine (mutant K103A, pH 6.9, 22°C) [Davenport 2014]; 1100 mM-1 s-1 for alpha-tubulin L-lysine (mutant S66A, pH 6.9, 22°C) [Davenport 2014]; 1220 mM-1 s-1 for alpha-tubulin L-lysine (mutant V184A, pH 6.9, 22°C) [Davenport 2014]; 1270 mM-1 s-1 for alpha-tubulin L-lysine (mutant P178A, pH 6.9, 22°C) [Davenport 2014]; 1340 mM-1 s-1 for alpha-tubulin L-lysine (mutant K162A, pH 6.9, 22°C) [Davenport 2014]; 1620 mM-1 s-1 for alpha-tubulin L-lysine (mutant L164A, pH 6.9, 22°C) [Davenport 2014]; 1880 mM-1 s-1 for alpha-tubulin L-lysine (mutant Q131A, pH 6.9, 22°C) [Davenport 2014]; 2100 mM-1 s-1 for alpha-tubulin L-lysine (mutant N73A, pH 6.9, 22°C) [Davenport 2014]; 2780 mM-1 s-1 for alpha-tubulin L-lysine (truncation variant 1-236, pH 6.9, 22°C) [Davenport 2014]
Function in Homo sapiens: malfunction (overexpression of ATAT1 phenocopies the effect of HDAC6 inhibition by trichostatin. Random invasive migration of cells in 3D collagen I is inhibited by 40-50% upon MT1-MMP or ATAT1 knockdown) [Castro-Castro 2012]; metabolism (a balance of acetylation and deaceylation by ATAT1/HDAC6, histone deacetylase 6, enzymes with opposite activities regulates the migratory and invasive capacities of breast tumor cells) [Castro-Castro 2012]; physiological function (dynamics and distribution of MT1-MMP-positive endosomes require regulation of acetylation levels, ATAT1 tubulin acetyltransferase binds and regulates cortactin acetylation levels. Acetylation of alpha-tubulin mostly occurs on lysine residue 40, which is localized in the microtubule lumen. ATAT1 colocalizes with cortactin at the adherent surface of the cells and it is required for 2D migration and invasive migration of MDA-MB-231 cells in collagen matrix) [Castro-Castro 2012]; evolution (distribution of alphaTAT/MEC-17 across all eukaryotic clades reveals that it was present in the last eukaryotic common ancestor, which was ciliated) [Leroux 2010]; malfunction (a delay in cilium formation for cultured human cells depleted of alphaTAT/MEC-17) [Leroux 2010]; physiological function (AcCoA and CoA each form a stable complex with human alphaTAT1 to maintain the protein integrity both in vivo and in vitro. The invariant residues Arg132 and Ser160 in alphaTAT1 participate in the stable interaction both with AcCoA and with CoA) [Yuzawa 2015]; physiological function (despite the confined intraluminal location of microtubule residue Lys40, TAT efficiently scans the microtubule bidirectionally and acetylates stochastically without preference for ends. TAT catalytic activity, not constrained luminal diffusion, is rate limiting for acetylation) [Szyk 2014]; physiological function (clathrin-coated pits control microtubule acetylation through a direct interaction of the alpha-tubulin acetyltransferase alphaTAT1 with the clathrin adaptor AP-2. About one-third of growing microtubule (+) ends contacts and pauses at clathrin-coated pits and loss of clathrin-coated pits decreased tubulin K40 acetylation levels. alphaTAT1 localises to clathrin-coated pits through a direct interaction with AP-2 that is required for microtubule acetylation. In migrating cells, the polarized orientation of acetylated microtubules correlates with clathrin-coated pits accumulation at the leading edge 10, and interaction of alphaTAT1 with AP-2 is required for directional migration) [Montagnac 2013]
Function in Homo sapiens: malfunction (the dysregulation of this enzyme activity is implicated in many human pathologies such as cancer, neurological and inflammatory disorders) [Fiorentino 2018]; despite having a tertiary structure similar to that of Gcn5, alphaTAT1 contains a relatively wide substrate binding pocket and unique structural elements that play an essential role in alpha-tubulin-specific acetylation, which is associated with many cellular processes connected to cancer dissemination such as cell adhesion, migration and invasion, tertiary enzyme structure in complex with acetyl-CoA (PDB ID 4gs4) [Fiorentino 2018]; physiological function (lysine acetylation is a post-translational modification of both histone and nonhistone proteins that is catalyzed by lysine acetyltransferases and plays a key role in numerous biological contexts. Enzyme alphaTAT1 is involved in cell adhesion, migration, and invasion. It is the main KAT responsible for alpha-tubulin acetylation at Lys40 in higher organisms) [Fiorentino 2018]; physiological function overexpression of MEC-17 in A-549 cells enhances the cell spreading area, suppresses pseudopods formation in a three-dimensional culture system, and inhibits cancer cell migratory and invasive ability and tumour metastasis by orthotopic lung cancer animal model. Morphological change and migration inhibition of cancer cells are accompanied by epithelial-mesenchymal transition repression, Golgi reorientation, and polarity disruption caused by alteration of Cdc42 activity via a decrease in Rho-GAP, ARHGAP21. A reduction in endogenous MEC-17 accelerates the pseudopods formation and epithelial-mesenchymal transition, and facilitates cell migration and invasion [Lee 2018]
Localisation in Homo sapiens: microtubule (lumen of microtubule) [Szyk 2014]; clathrin-coated vesicle [Montagnac 2013]; centriole [Nekooki-Machida 2018]; ciliary basal body [Nekooki-Machida 2018]; ATAT1 dramatically changes its localization through the cell cycle, depending on the mitotic phase. In interphase, immunolabeled ATAT1 is observed in centrioles, nuclei, and basal bodies if the cells projected primary cilia. ATAT1 is intensely detected as clusters in the nuclei in the G1-G2 phase. In telophase, ATAT1 colocalizes with chromatids and spindle poles, and ultimately migrates to the daughter nucleus, newly synthesized centrioles, and midbody [Nekooki-Machida 2018]; nucleus [Nekooki-Machida 2018]
Source tissue in Homo sapiens: MDA-MB-231 cell (invasive breast cancer cells) [Castro-Castro 2012]; ATAT1 colocalizes with cortactin at the adherent surface of the cells, association of ATAT1 and cortactin at invadopodia, subcellular localization study, overview [Castro-Castro 2012]; HeLa cell [Montagnac 2013]; MDA-MB-231 cell [Montagnac 2013]; fibroblast [Nekooki-Machida 2018]
Variants in Homo sapiens: D157N (site-directed mutagenesis, the mutant shows reduced activity compared to the wild-type enzyme) [Castro-Castro 2012]; overexpression of ATAT1 phenocopies the effect of HDAC6 inhibition by trichostatin [Castro-Castro 2012]; R132A (mutation leads to a drastic misfolding of the isolated alphaTAT1 catalytic domain in the absence of CoA and AcCoA but not in the presence of excess amounts of either cofactor. Mutant is degraded much faster than the wild-type protein) [Yuzawa 2015]; S160A (mutation leads to a drastic misfolding of the isolated alphaTAT1 catalytic domain in the absence of CoA and AcCoA but not in the presence of excess amounts of either cofactor. Mutant is degraded much faster than the wild-type protein) [Yuzawa 2015]; C120A (complete loss of activity) [Davenport 2014]; D157A (complete loss of activity) [Davenport 2014]; D157N (complete loss of activity) [Davenport 2014]; F105A (complete loss of activity) [Davenport 2014]; F105A (mutation in highly conserved surface patches adjacent to the substrate-binding groove, pronounced effetc on catalytic activity) [Davenport 2014]; F183A (complete loss of activity) [Davenport 2014]; F183A (mutation in highly conserved surface patches adjacent to the substrate-binding groove, pronounced effetc on catalytic activity) [Davenport 2014]; F186A (mutation in highly conserved surface patches adjacent to the substrate-binding groove, pronounced effetc on catalytic activity) [Davenport 2014]; F190A (mutation in highly conserved surface patches adjacent to the substrate-binding groove, pronounced effetc on catalytic activity) [Davenport 2014]; I64A (complete loss of activity) [Davenport 2014]; K102A (complete loss of activity) [Davenport 2014]; K103A (about 30% of wild-type activity) [Davenport 2014]; K162A (mutation in the acetyl-CoA binding pocket, mild effect on enzymatic activity) [Davenport 2014]; K169A (mutation in the acetyl-CoA binding pocket, mild effect on enzymatic activity) [Davenport 2014]; K98A (complete loss of activity) [Davenport 2014]; L104A (complete loss of activity) [Davenport 2014]; L104A (mutation in highly conserved surface patches adjacent to the substrate-binding groove, pronounced effetc on catalytic activity) [Davenport 2014]; L122A (complete loss of activity) [Davenport 2014]; L164A (mutation in highly conserved surface patches adjacent to the substrate-binding groove, pronounced effetc on catalytic activity) [Davenport 2014]; L173A (mutation in highly conserved surface patches adjacent to the substrate-binding groove, pronounced effetc on catalytic activity) [Davenport 2014]
Variants in Homo sapiens: L60A (complete loss of activity) [Davenport 2014]; expression of truncated variants, residues 1-193 and residues 1-236. Truncation mutant 1-193 exhibits a 3 times higher Km value than 1-236 [Davenport 2014]; N181A (complete loss of activity) [Davenport 2014]; N182A (about 25% of wild-type activity) [Davenport 2014]; N73A (mutation in highly conserved surface patches adjacent to the substrate-binding groove, discernable effect on catalytic activity) [Davenport 2014]; P159A (about 10% of wild-type activity) [Davenport 2014]; P178A (mutation in highly conserved surface patches adjacent to the substrate-binding groove, pronounced effetc on catalytic activity) [Davenport 2014]; Q131A (mutation in the acetyl-CoA binding pocket, mild effect on enzymatic activity) [Davenport 2014]; Q179A (complete loss of activity) [Davenport 2014]; Q179A (mutation in highly conserved surface patches adjacent to the substrate-binding groove, pronounced effetc on catalytic activity) [Davenport 2014]; Q58A (complete loss of activity) [Davenport 2014]; R132A (mutation in the acetyl-CoA binding pocket, mild effect on enzymatic activity) [Davenport 2014]; R158A (about 45% of wild-type activity) [Davenport 2014]; R69A (about 10% of wild-type activity) [Davenport 2014]; S160A (mutation in the acetyl-CoA binding pocket, mild effect on enzymatic activity) [Davenport 2014]; S66A (mutation in highly conserved surface patches adjacent to the substrate-binding groove, discernable effect on catalytic activity) [Davenport 2014]; V184A (mutation in highly conserved surface patches adjacent to the substrate-binding groove, pronounced effetc on catalytic activity) [Davenport 2014]
Crystal structure in Homo sapiens: cocrystal structures with bisubstrate analogs, consisting of a substrate peptide covalently linked to CoA through Lys40, to 1.35 A resolution. Substrate residue Lys40 is engaged in a suboptimal active site [Szyk 2014]; crystal structure of the catalytic core of human MEC-17 in complex with its cofactor acetyl-CoA at 1.7 A resolution. The MEC-17 core adopts a canonical Gcn5-related N-acetyltransferase (GNAT) fold that is decorated with extensive surface loops. A large, evolutionarily conserved hydrophobic surface patch is critical for enzymatic activity [Davenport 2014]; no significant changes are observed in the architecture of microtubules or the conformation of tubulin upon acetylation, based on protofilament distributions or microtubule helical lattice parameters. No clear differences in tubulin structure are detected between cryo-EM reconstructions of maximally deacetylated or acetylated microtubules. The effect of acetylation must be highly localized and affect interaction with proteins that bind directly to the lumen of the microtubule. alpha-TAT1 is able to interact with the outside of the microtubule, at least partly through the tubulin C-termini [Howes 2014]
Cloning in Homo sapiens: ATAT1, DNA and amino acid sequence determination and analysis, stable functional expression of EGFP-ATAT1 and mutant ATAT1D157N in MDA-MB-231 cells and in HeLa cells [Castro-Castro 2012]; genes alphaTAT/MEC-17, phylogenetic analysis [Leroux 2010]
Natural substrates and products in Caenorhabditis elegans: acetyl-CoA + [alpha-tubulin]-L-lysine -> CoA + [alpha-tubulin]-N6-acetyl-L-lysine [Topalidou 2012, Leroux 2010]; acetyl-CoA + [alpha-tubulin]-L-lysine -> CoA + [alpha-tubulin]-N6-acetyl-L-lysine (acetylation of the epsilon-amino group of Lys40) [Akella 2010]; wild-type adults have a strong signal for acetylated alpha-tubulin in the six touch receptor neurons [Akella 2010]; alphaTAT/MEC-17 is a lysine acetyltransferase for tubulin and not histones [Leroux 2010]; acetyl-CoA + [alpha-tubulin]-L-lysine -> CoA + [alpha-tubulin]-N6-acetyl-L-lysine (K40 of alpha-tubulin is the sole site of acetylation by alphaTAT1, alphaTAT1 specifically acetylates K40 of alpha-tubulin and prefers microtubules over free tubulin, overview) [Shida 2010]
Substrates and products in Caenorhabditis elegans: in vitro, MEC-17 exclusively acetylates Lys40 of alpha-tubulin [Akella 2010]; acetyl-CoA + [alpha-tubulin]-L-lysine -> CoA + [alpha-tubulin]-N6-acetyl-L-lysine (alphaTAT1 acetylates tubulin through its GNAT domain in vitro. K40 of alpha-tubulin is the sole site of acetylation by alphaTAT1. alphaTAT1 displays a greater catalytic efficiency for taxol-stabilized microtubules than for free tubulin) [Shida 2010]
Cofactors in Caenorhabditis elegans: acetyl-CoA [Topalidou 2012, Akella 2010, Leroux 2010, Shida 2010]
Function in Caenorhabditis elegans: physiological function (elongator, a GTPase component of the hyperphosphorylated holoenzyme RNA polymerase II, is a regulator of alpha-tubulin acetylation in vivo. Elongator is important for microtubule function in correct loading and velocity of vesicles in vivo, and acetylation has a function in fine-tuning intrinsic dynamics of microtubules by modulating alpha-tubulin turnover) [Solinger 2010]; malfunction (touch receptor neurons in mec-17 but not atat-2 mutants exhibit morphological defects, phenotype, overview. Both mec-17(ok2109) and mec-17(u265) produced an increase in the length of the touch receptor neuron processes, effects on touch receptor neuron microtubule organization and structure, overview. Enzymatically inactive MEC-17 mutants rescue some of the mec-17 phenotypes, the function of mec-17 is protein-dependent) [Topalidou 2012]; physiological function (the enzymatic activity of the alpha-tubulin acetyltransferase MEC-17 allows the production of 15-p microtubules in the touch receptor neurons microtubules, specific role for alpha-TAT in the formation of microtubules and in the production of higher order microtubules arrays. The alpha-TAT protein has functions that require acetyltransferase activity, such as the determination of protofilament number, and others that do not, e.g. presence of internal microtubule structures. Mec-17 and atat-2 are needed for touch sensitivity and MEC-12 acetylation) [Topalidou 2012]; evolution (MEC-17 is related to the Gcn5 histone acetyltransferases) [Akella 2010]; malfunction (MEC-12 is the only alpha-tubulin with K40, and mec-12(e1607) probable null allele worms have greatly reduced touch responses. Intergration of single transgenes encoding MEC-12 with either wild-type K40 or K40R or K40Q substitutions into the mec-12(e1607)mutant using Mos1 transposon excision repair restores the levels of touch response to 80% of wild type level,whereas animals with either MEC-12-K40R or MEC-12-K40Q show reduced touch response, overview) [Akella 2010]; physiological function (MEC-17 is required for the function of touch receptor neurons in Caenorhabditis elegans and acts as a K40-specific acetyltransferase for alpha-tubulin. W06B11.1 os also required for acetylation of K40 and contribute to touch sensation) [Akella 2010]; evolution (distribution of alphaTAT/MEC-17 across all eukaryotic clades reveals that it was present in the last eukaryotic common ancestor, which was ciliated) [Leroux 2010]
Function in Caenorhabditis elegans: malfunction (loss of Caenorhabditis elegans alphaTAT activity in the mec-17, atat-2 double mutant affects touch receptor neuron mechanosensation to a greater extent than having a nonacetylatable MEC-12 (K40R) form of tubulin in the organism) [Leroux 2010]; physiological function (MEC-17 and ATAT-2 are required for body touch sensation, which depends on the nonciliated, acetylated tubulin-containing touch receptor neurons. ATAT-2 is needed for acetylating tubulin in dendritic processes and cilia in those neurons. Additional role(s) for the acetyltransferase independent of tubulin acetylation) [Leroux 2010]; evolution (broad phylogenetic distribution of alphaTAT1) [Shida 2010]; malfunction (in animals lacking MEC-17, alphaTAT-2, and the sole Caenorhabditis elegans K40 alpha-tubulin MEC-12, touch sensation can be restored by expression of an acetyl-mimic MEC-12 K40Q. Transient overexpression of alphaTAT1 in PtK2 cells is sufficient to acetylate nearly all microtubules, whereas catalytically inactive alphaTAT1 D157N or the HAT Elp3 fail to detectably elevate alpha-tubulin K40 acetylation) [Shida 2010]; physiological function (alphaTAT1 is the major and possibly the sole alpha-tubulin K40 acetyltransferase in mammals and nematodes, and tubulin acetylation plays a conserved role in several microtubule-based processes. The worm incorporates acetylated alpha-tubulin into their microtubules. alphaTAT1 is required for the acetylation of axonemal microtubules. In Caenorhabditis elegans, microtubule acetylation is most prominent in touch receptor neurons and MEC-17, a homologue of alphaTAT1, and its paralogue alphaTAT-2 are required for alpha-tubulin acetylation and for two distinct types of touch sensation. Worm mechanosensation requires K40 alpha-tubulin acetylation) [Shida 2010]; physiological function (loss of MEC-17 leads to microtubule instability, a reduction in mitochondrial number, and disrupted axonal transport, with altered distribution of both mitochondria and synaptic components. MEC-17-mediated axonal degeneration occurs independently from its acetyltransferase domain, it is enhanced by mutation of coel-1, a tubulin-associated molecule; and correlates with the animals body length) [Neumann 2014]; physiological function (alpha-tubulin acetyltransferase ATAT-2 and the signaling hub RPM-1 are required presynaptically to maintain stable synapses. The acetyltransferase activity of ATAT-2 is required for synapse maintenance. RPM-1 is a hub in a genetic network composed of ATAT-2, PTRN-1 and DLK-1. ATAT-2 functions independent of the DLK-1 MAPK and likely acts downstream of RPM-1) [Borgen 2019]
Localisation in Caenorhabditis elegans: microtubule (acetylation of alpha-tubulin K40 by alphaTAT1 inside the microtubule lumen) [Shida 2010]; synapse [Borgen 2019]
Source tissue in Caenorhabditis elegans: most Caenorhabditis elegans-ciliated sensory neurons lack detectable acetylated tubulin [Leroux 2010]; neuron (MEC-12 is present in touch receptor neurons and other (ciliated) neurons. mec-17 expression is limited to touch receptor neurons, its paralogue atat-2 is also expressed in some ciliated neurons) [Leroux 2010]; robust alpha-tubulin K40 acetylation in the touch receptor neurons [Shida 2010]
Variants in Caenorhabditis elegans: in an mec-12(e1607) background, i.e. a putative null mutant, acetylation of microtubules is absent in all developmental stages [Solinger 2010]; D157N (inactive mutant) [Shida 2010]
pH optimum in Caenorhabditis elegans: 8 (assay at) [Akella 2010]
Cloning in Caenorhabditis elegans: genes alphaTAT/MEC-17, phylogenetic analysis [Leroux 2010]

Enzyme: EC 2.3.1.108: alpha-tubulin N-acetyltransferase.
Synonyms: acetyl-CoA:alpha-tubulin-L-lysine Ne-acetyltransferase, alpha-TAT, alpha-tubulin acetylase, alpha-tubulin acetyltransferase, alpha-tubulin K40 acetyltransferase, alpha-tubulin N-acetyltransferase 1, alphaTAT, alphaTAT1, alphaTAT2, ATAT1, ATAT1 acetylase, ATAT1 tubulin acetyltransferase, elongator, Mec-17, TAT, tubulin acetyltransferase
Protein in Homo sapiens: studied in [Castro-Castro 2012, Leroux 2010]; ATAT1 (Q5SQI0) [Yuzawa 2015, Szyk 2014, Davenport 2014, Howes 2014, Montagnac 2013, Fiorentino 2018, Nekooki-Machida 2018, Lee 2018]
Names used in Homo sapiens: alpha-tubulin N-acetyltransferase 1 [Castro-Castro 2012]; ATAT1 [Castro-Castro 2012, Davenport 2014, Howes 2014, Fiorentino 2018, Lee 2018]; ATAT1 acetylase [Castro-Castro 2012]; ATAT1 tubulin acetyltransferase [Castro-Castro 2012]; alphaTAT [Leroux 2010]; Mec-17 [Leroux 2010, Davenport 2014, Lee 2018]; alpha-tubulin N-acetyltransferase 1 (UniProt) [Fiorentino 2018]; alphaTAT1 [Fiorentino 2018]; KAT [Fiorentino 2018]; lysine acetyltransferase [Fiorentino 2018]
Protein in Caenorhabditis elegans: studied in [Solinger 2010, Topalidou 2012, Akella 2010, Leroux 2010, Shida 2010, Neumann 2014]; atat-2 (Q23192) [Borgen 2019]
Names used in Caenorhabditis elegans: elongator [Solinger 2010]; alpha-TAT [Topalidou 2012, Akella 2010]; alpha-tubulin acetyltransferase [Topalidou 2012, Akella 2010]; Mec-17 [Topalidou 2012, Akella 2010, Leroux 2010, Shida 2010, Neumann 2014]; tubulin acetyltransferase [Topalidou 2012]; alphaTAT [Leroux 2010]; alpha-tubulin K40 acetyltransferase [Shida 2010]; alphaTAT1 [Shida 2010]; alphaTAT2 [Shida 2010]; ATAT-2 [Borgen 2019]

References:
[Solinger 2010] Solinger, J.A.; Paolinelli, R.; Kloess, H.; Scorza, F.B.; Marchesi, S.; Sauder, U.; Mitsushima, D.; Capuani, F.; Stuerzenbaum, S.R.; Cassata, G. The Caenorhabditis elegans elongator complex regulates neuronal alpha-tubulin acetylation (2010), PLoS Genet., 6, e1000820.
[Topalidou 2012] Topalidou, I.; Keller, C.; Kalebic, N.; Nguyen, K.C.; Somhegyi, H.; Politi, K.A.; Heppenstall, P.; Hall, D.H.; Chalfie, M. Genetically separable functions of the MEC-17 tubulin acetyltransferase affect microtubule organization (2012), Curr. Biol., 22, 1057-1065.
[Castro-Castro 2012] Castro-Castro, A.; Janke, C.; Montagnac, G.; Paul-Gilloteaux, P.; Chavrier, P. ATAT1/MEC-17 acetyltransferase and HDAC6 deacetylase control a balance of acetylation of alpha-tubulin and cortactin and regulate MT1-MMP trafficking and breast tumor cell invasion (2012), Eur. J. Cell Biol., 91, 950-960.
[Akella 2010] Akella, J.S.; Wloga, D.; Kim, J.; Starostina, N.G.; Lyons-Abbott, S.; Morrissette, N.S.; Dougan, S.T.; Kipreos, E.T.; Gaertig, J. MEC-17 is an alpha-tubulin acetyltransferase (2010), Nature, 467, 218-222.
[Leroux 2010] Leroux, M. Tubulin acetyltransferase discovered: ciliary role in the ancestral eukaryote expanded to neurons in metazoans (2010), Proc. Natl. Acad. Sci. USA, 107, 21238-21239.
[Shida 2010] Shida, T.; Cueva, J.G.; Xu, Z.; Goodman, M.B.; Nachury, M.V. The major alpha-tubulin K40 acetyltransferase alphaTAT1 promotes rapid ciliogenesis and efficient mechanosensation (2010), Proc. Natl. Acad. Sci. USA, 107, 21517-21522.
[Yuzawa 2015] Yuzawa, S.; Kamakura, S.; Hayase, J.; Sumimoto, H. Structural basis of cofactor-mediated stabilization and substrate recognition of the alpha-tubulin acetyltransferase alphaTAT1 (2015), Biochem. J., 467, 103-113.
[Neumann 2014] Neumann, B.; Hilliard, M.A. Loss of MEC-17 leads to microtubule instability and axonal degeneration (2014), Cell Rep., 6, 93-103.
[Szyk 2014] Szyk, A.; Deaconescu, A.M.; Spector, J.; Goodman, B.; Valenstein, M.L.; Ziolkowska, N.E.; Kormendi, V.; Grigorieff, N.; Roll-Mecak, A. Molecular basis for age-dependent microtubule acetylation by tubulin acetyltransferase (2014), Cell, 157, 1405-1415.
[Davenport 2014] Davenport, A.M.; Collins, L.N.; Chiu, H.; Minor, P.J.; Sternberg, P.W.; Hoelz, A. Structural and functional characterization of the alpha-tubulin acetyltransferase MEC-17 (2014), J. Mol. Biol., 426, 2605-2616.
[Howes 2014] Howes, S.C.; Alushin, G.M.; Shida, T.; Nachury, M.V.; Nogales, E. Effects of tubulin acetylation and tubulin acetyltransferase binding on microtubule structure (2014), Mol. Biol. Cell, 25, 257-266.
[Montagnac 2013] Montagnac, G.; Meas-Yedid, V.; Irondelle, M.; Castro-Castro, A.; Franco, M.; Shida, T.; Nachury, M.V.; Benmerah, A.; Olivo-Marin, J.C.; Chavrier, P. alphaTAT1 catalyses microtubule acetylation at clathrin-coated pits (2013), Nature, 502, 567-570.
[Borgen 2019] Borgen, M.; Giles, A.; Wang, D.; Grill, B. Synapse maintenance is impacted by ATAT-2 tubulin acetyltransferase activity and the RPM-1 signaling hub (2019), eLife, 8, e44040 .
[Fiorentino 2018] Fiorentino, F.; Mai, A.; Rotili, D. Lysine acetyltransferase inhibitors structure-activity relationships and potential therapeutic implications (2018), Future Med. Chem., 10, 1067-1091 .
[Nekooki-Machida 2018] Nekooki-Machida, Y.; Nakakura, T.; Nishijima, Y.; Tanaka, H.; Arisawa, K.; Kiuchi, Y.; Miyashita, T.; Hagiwara, H. Dynamic localization of alpha-tubulin acetyltransferase ATAT1 through the cell cycle in human fibroblastic KD cells (2018), Med. Mol. Morphol., 51, 217-226 .
[Lee 2018] Lee, C.; Cheng, Y.; Chang, C.; Lin, C.; Chang, J. Alpha-tubulin acetyltransferase/MEC-17 regulates cancer cell migration and invasion through epithelial-mesenchymal transition suppression and cell polarity disruption (2018), Sci. Rep., 8, 17477 .